MNXR199161: reaction in the MetaNetX namespace

Reaction: 4-hydroxy-4-(4-hydroxyphenyl)butan-2-one + CO2 = 5-Hydroxy-5-(4-hydroxyphenyl)-3-oxopentanoate
Mass and charge balanced.
Compounds:
- 4-hydroxy-4-(4-hydroxyphenyl)butan-2-one (MNXM1378118; chebi:193192), C10H12O3, charge 0, SMILES CC(=O)CC(O)C1=CC=C(O)C=C1
- CO2 (MNXM13; chebi:16526), CO2, charge 0, SMILES O=C=O
- 5-Hydroxy-5-(4-hydroxyphenyl)-3-oxopentanoate (MNXM1556143; keggC:C22571), C11H12O5, charge 0, SMILES O=C(O)CC(=O)CC(O)C1=CC=C(O)C=C1

The same reaction in each source database:
- KEGG R13078: 5-Hydroxy-5-(4-hydroxyphenyl)-3-oxopentanoate <=> 4-Hydroxy-4-(4-hydroxyphenyl)-butan-2-one + CO2
